Pathway figure: Schematic diagram to show SHP/RAS/ERK pathway and Gamma-T3 targets in mammosphere cells
Paper: Gamma tocotrienol targets tyrosine phosphatase SHP2 in mammospheres resulting in cell death through RAS/ERK pathway. Wenyi Gu, et al. BMC Cancer. 2015;15:609. PMC4552156, F7
Automatic matches of the figure's words to Mus musculus gene names (unchecked): Stat3, Grb2, ras, Myc

Caption: A schematic diagram to show SHP/RAS/ERK pathway and γ-T3 targets in mammosphere cells. In mammosphere cells, γ-T3 targets both SHP1 and SHP2 to down regulate RAS/ERK pathway and subsequently leads to the cell death in mammospheres. For SHP1, γ-T3 promotes its protein production to down-regulate Ras/ERK pathways. γ-T3 through down-regulating the protein level and phosphorylation of SHP2 reduces the interaction with associated proteins such as GRB2 and GAB2, leading to activation of the RAS/ERK pathway. It is postulated that in the nucleus, the double action of down-regulation of ERK interferes with the transcription factors C-myc and Cyd ensuring normal cell cycles (green arrows) and the anti-apoptosis factors Bcl-XL and Spred subsequently cause cell cycle arrest and apoptosis of the mammosphere cells (Red arrows)
